Pathway figure: ER stress induced by oncogenic BRAF and modulation of basal autophagy in melanoma
Paper: Fateful music from a talented orchestra with a wicked conductor: Connection between oncogenic BRAF, ER stress, and autophagy in human melanoma. Paola Giglio, et al. Mol Cell Oncol. 2015 Jul-Sep;2(3):e995016. PMC4905314, F1
Text mining of the figure suggests these Homo sapiens genes: EIF4E, TRAF2, EIF2A, ATF4, BECN1, MTOR

Caption: ER stress induced by oncogenic BRAF and modulation of basal autophagy in melanoma. Oncogenic serine/threonine-protein kinase B-raf carrying the V>E mutation (BRAFV600E) stimulates endoplasmic reticulum (ER) stress through the involvement of at least 3 major factors, glucose-regulated protein 78kDa (GRP78), eukaryotic translation initiation factor 4E (eIF4E), and mitogen-activated protein kinase 14 (p38). Through direct interaction with GRP78, mutant BRAF relieves its inhibitory activity toward the 3 stress sensors, activating transcription factor 6 (ATF6), inositol-requiring enzyme (IRE1), and double-stranded RNA activated protein kinase (PKR)-like endoplasmic reticulum kinase (PERK), and thus inducing the unfolded protein response (UPR). Stimulation of the activity of the mitogen-activated protein kinase kinase/extracellular signal-regulated kinase (MEK/ERK) signaling pathway drives phosphorylation of the translational factor eIF4E, hyperstimulating the translational signaling pathway and resulting in protein accumulation in the ER compartment; activation of p38 (through protein phosphorylation) drives the activation of the above mentioned ER stress sensors, resulting in UPR. ER stress in turn enhances the activity of the autophagic process through the PERK/activating transcription factor 4 (ATF4)/mammalian homolog of Drosophila tribbles (TRB3) and the IRE1/TNF receptor-associated factor 2 (TRAF2)/apoptosis signal-regulating kinase 1 (ASK1)/c-Jun N-terminal kinase (JNK) axes. In the first signaling pathway (B), active PERK phosphorylates the eukaryotic translation initiation factor 2α (eIF2α), a factor controlling the initiation of cap-dependent protein translation, thus stimulating the IRES-dependent translational process. This favors accumulation of the transcription factor ATF4 that in turn stimulates the synthesis of TRB3, which induces the autophagic process through inhibition of mammalian target of rapamycin (mTOR) activity. In parallel (A), active IRE1 recruits and activates the cytosolic kinase ASK1 through the adapter molecule TRAF2, which in turn activates JNK. The latter phosphorylates the BECLIN 1 (BECN1) inhibitory partners B-cell lymphoma 2 (BCL-2) and BCL2-like 1 isoform 1 (BCL-XL), resulting in BECN1 release and subsequent autophagy induction. Therefore, mutant BRAF-mediated dysregulation of prosurvival pathways such as ER stress and autophagy sustains tumor development and progression, and desensitizes cancer cells to therapy-induced apoptosis (CHEMOs).
